Xylene degradation (pathway)

ModelSEED model template for fungi. Each reaction is followed by the functional roles that bring it into a model.

NADH + O2 + H+ + p-Cymene <=> H2O + NAD + p-Cumic alcohol (rxn03578; conditional)
NAD + p-Cumic alcohol <=> NADH + H+ + Cuminaldehyde (rxn03547; gapfilling)
H2O + NAD + Cuminaldehyde <=> NADH + 2 H+ + p-Cumate (rxn03550; conditional)
NADH + O2 + H+ + p-Cumate <=> NAD + cis-2,3-Dihydroxy-2,3-dihydro-p-cumate (rxn03561; conditional)
NAD + cis-2,3-Dihydroxy-2,3-dihydro-p-cumate <=> NADH + H+ + 2,3-Dihydroxy-p-cumate (rxn03555; conditional)
O2 + 2,3-Dihydroxy-p-cumate <=> H+ + 2-Hydroxy-3-carboxy-6-oxo-7-methylocta-2,4-dienoate (rxn03562; gapfilling)
H+ + 2-Hydroxy-3-carboxy-6-oxo-7-methylocta-2,4-dienoate <=> CO2 + 2-Hydroxy-6-oxo-7-methylocta-2,4-dienoate (rxn03678; conditional)
H2O + 2-Hydroxy-6-oxo-7-methylocta-2,4-dienoate <=> H+ + Oxopent-4-enoate + Isobutyrate (rxn03665; conditional)
NADH + O2 + H+ + p-Xylene <=> H2O + NAD + 4-Tolylcarbinol (rxn03600; conditional)
NAD + 4-Tolylcarbinol <=> NADH + H+ + p-Tolualdehyde (rxn03594; conditional)
  requires: aryl-alcohol dehydrogenase (EC 1.1.1.90)
H2O + NADP + p-Tolualdehyde <=> NADPH + 2 H+ + Toluate (rxn03601; conditional)
NADH + O2 + H+ + Toluate <=> NAD + 4-Methylcyclohexa-3,5-diene-1,2-cis-diol-1-carboxylic acid (rxn03602; conditional)
NAD + 4-Methylcyclohexa-3,5-diene-1,2-cis-diol-1-carboxylic acid <=> NADH + CO2 + 4-Methylcatechol (rxn03604; conditional)
O2 + 4-Methylcatechol <=> H+ + 2-Hydroxy-5-methyl-cis,cis-muconic semialdehyde (rxn03607; conditional)
  requires: catechol 2,3-dioxygenase (EC 1.13.11.2)
H2O + NAD + 2-Hydroxy-5-methyl-cis,cis-muconic semialdehyde <=> NADH + 2 H+ + 2-Hydroxy-5-methyl-cis,cis-muconate (rxn03654; conditional)
  requires: aminomuconate-semialdehyde dehydrogenase (EC 1.2.1.32)
2-Hydroxy-5-methyl-cis,cis-muconate <=> 2-Oxo-5-methyl-cis-muconate (rxn03690; conditional)
H+ + 2-Oxo-5-methyl-cis-muconate <=> CO2 + 2-Hydroxy-cis-hex-2,4-dienoate (rxn03675; conditional)
H2O + 2-Hydroxy-cis-hex-2,4-dienoate <=> 4-Hydroxy-2-oxohexanoate (rxn04095; conditional)
Pyruvate + Propanal <=> 4-Hydroxy-2-oxohexanoate (rxn03610; conditional)
  requires: 4-hydroxy-2-oxovalerate aldolase (EC 4.1.3.39)
NADH + O2 + H+ + o-Xylene <=> H2O + NAD + 2-Methylbenzyl alcohol (rxn03742; conditional)
NAD + 2-Methylbenzyl alcohol <=> NADH + H+ + o-Tolualdehyde (rxn03650; conditional)
  requires: aryl-alcohol dehydrogenase (EC 1.1.1.90)
H2O + NADP + o-Tolualdehyde <=> NADPH + 2 H+ + o-Toluate (rxn03934; conditional)
NADH + O2 + H+ + o-Toluate <=> NAD + 1,2-Dihydroxy-6-methylcyclohexa-3,5-dienecarboxylate (rxn03728; conditional)
NAD + 1,2-Dihydroxy-6-methylcyclohexa-3,5-dienecarboxylate <=> NADH + CO2 + 3-Methylcatechol (rxn03625; conditional)
O2 + 3-Methylcatechol <=> H+ + 2-Hydroxy-6-oxo-hept-2,4-dienoate (rxn02861; conditional)
  requires: catechol 2,3-dioxygenase (EC 1.13.11.2)
Acetate + H+ + Oxopent-4-enoate <=> H2O + 2-Hydroxy-6-oxo-hept-2,4-dienoate (rxn03486; conditional)
NADH + O2 + H+ + m-Xylene <=> H2O + NAD + 3-methylbenzylalcohol (rxn03743; conditional)
NAD + 3-methylbenzylalcohol <=> NADH + H+ + m-Tolualdehyde (rxn03649; conditional)
  requires: aryl-alcohol dehydrogenase (EC 1.1.1.90)
H2O + NADP + m-Tolualdehyde <=> NADPH + 2 H+ + m-toluate (rxn03935; conditional)
NADH + O2 + H+ + m-toluate <=> NAD + 1,2-Dihydroxy-3-methylcyclohexa-3,5-dienecarboxylate (rxn03936; conditional)
NAD + 1,2-Dihydroxy-3-methylcyclohexa-3,5-dienecarboxylate <=> NADH + CO2 + 3-Methylcatechol (rxn03620; conditional)
NADPH + O2 + H+ + Toluate <=> NADP + 4-Methylcyclohexa-3,5-diene-1,2-cis-diol-1-carboxylic acid (rxn03603; conditional)
NADP + 4-Methylcyclohexa-3,5-diene-1,2-cis-diol-1-carboxylic acid <=> NADPH + CO2 + 4-Methylcatechol (rxn03605; conditional)
H2O + 2-Hydroxy-5-methyl-cis,cis-muconic semialdehyde <=> Formate + H+ + 2-Hydroxy-cis-hex-2,4-dienoate (rxn04096; conditional)